# Pipoxolan (INN)
KEGG drug D07369
Also called: Rowapraxin (TN)

Properties
Formula: C22H25NO3
Exact mass: 351.1834
Mol weight: 351.44

Efficacy
Antispasmodic

Comment
Chemical structure group: DG02898

Cross-references
CAS: 23744-24-3
PubChem: 96024425
LigandBox: D07369
J-GLOBAL: J20.409I
